StemRegenin 1
Homo sapiens, Comparative Toxicogenomics Database, MeSH C552240

StemRegenin 1 results in decreased expression of mRNA:
- AHRR, CYP1B1 (PMID 20688981)

Interactions in context:
- StemRegenin 1 inhibits the reaction [Dexlansoprazole results in increased expression of CYP1A1 mRNA] (PMID 39832710)
- StemRegenin 1 inhibits the reaction [Dexlansoprazole results in increased expression of CYP1A1 protein] (PMID 39832710)
- StemRegenin 1 inhibits the reaction [Tetrachlorodibenzodioxin results in increased expression of CYP1B1 mRNA] (PMID 20688981)
- StemRegenin 1 results in increased activity of [KITL protein co-treated with THPO protein co-treated with FLT3LG protein co-treated with IL6 protein] (PMID 26160960)
- StemRegenin 1 inhibits the reaction [Benzo(a)pyrene results in increased phosphorylation of MAPK1 protein] (PMID 33421718)
- StemRegenin 1 inhibits the reaction [Benzo(a)pyrene results in increased phosphorylation of MAPK3 protein] (PMID 33421718)
- StemRegenin 1 inhibits the reaction [Benzo(a)pyrene results in increased expression of MUC5AC protein] (PMID 33421718)

Effects on cell and tissue processes:
- StemRegenin 1 promotes the reaction [[KITL protein co-treated with THPO protein co-treated with FLT3LG protein co-treated with IL6 protein] results in increased positive regulation of hematopoietic stem cell proliferation], in Fetal Blood, Hematopoietic Stem Cells (PMID 26160960)
